# 3',4'-Anhydrovinblastine
KEGG compound C11641

Properties
Formula: C46H56N4O8
Exact mass: 792.4098
Mol weight: 792.96

Reactions
Vindoline + Catharanthine <=> 3',4'-Anhydrovinblastine (R05858)
3',4'-Anhydrovinblastine <=> Vinblastine (R05859)

Pathways
Indole alkaloid biosynthesis (map00901)
Metabolic pathways (map01100)
Biosynthesis of secondary metabolites (map01110)

Modules
Vinblastine biosynthesis, geissoschizine => vinblastine (M00965)

Classification
Phytochemical compounds > Alkaloids > Alkaloids derived from tryptophan and anthranilic acid > Indole alkaloids

Cross-references
CAS: 38390-45-3
PubChem: 13806
ChEBI: 1322
J-GLOBAL: J397.714E
